L-isoleucine biosynthesis in Polaromonas sp. (strain JS666 / ATCC BAA-500)

Class: Amino-acid biosynthesis

Sub-pathway: L-isoleucine from 2-oxobutanoate
Step 2 of 4: Ketol-acid reductoisomerase (NADP(+)), gene ilvC (Bpro_2319), UniProt Q12B50, EC 1.1.1.86
  (2R)-2,3-dihydroxy-3-methylbutanoate + NADP(+) = (2S)-2-acetolactate + NADPH + H(+) [RHEA:22068]
  (2R,3R)-2,3-dihydroxy-3-methylpentanoate + NADP(+) = (S)-2-ethyl-2-hydroxy-3-oxobutanoate + NADPH + H(+) [RHEA:13493]
  Cofactors: Mg(2+)
  Evidence for the pathway: by sequence model
Step 3 of 4: Dihydroxy-acid dehydratase, gene ilvD (Bpro_2052), UniProt Q12BW0, EC 4.2.1.9
  (2R)-2,3-dihydroxy-3-methylbutanoate => 3-methyl-2-oxobutanoate + H2O [RHEA:24809]
  (2R,3R)-2,3-dihydroxy-3-methylpentanoate => (S)-3-methyl-2-oxopentanoate + H2O [RHEA:27694]
  Cofactors: [2Fe-2S] cluster, Mg(2+)
  Function: Functions in the biosynthesis of branched-chain amino acids. Catalyzes the dehydration of (2R,3R)-2,3-dihydroxy-3-methylpentanoate (2,3-dihydroxy-3-methylvalerate) into 2-oxo-3-methylpentanoate (2-oxo-3-methylvalerate) and of (2R)-2,3-dihydroxy-3-methylbutanoate (2,3-dihydroxyisovalerate) into 2-oxo-3-methylbutanoate (2-oxoisovalerate), the penultimate precursor to L-isoleucine and L-valine, respectively.
  Evidence for the pathway: by sequence model
